Reaction: asphodelin A = coumestrol + H2O
Mass and charge balanced.
Compounds:
- asphodelin A (MNXM36162; chebi:65453), C15H10O6, charge 0, SMILES O=C1OC2=CC(O)=CC=C2C(O)=C1C1=C(O)C=C(O)C=C1
- coumestrol (MNXM8452; chebi:3908), C15H8O5, charge 0, SMILES O=C1OC2=C(C=CC(O)=C2)C2=C1C1=C(C=C(O)C=C1)O2
- H2O (WATER; mnx:WATER), H2O, charge 0, SMILES [H]O[H]

The same reaction in each source database:
- ModelSEED: H+ + 3-(2,4-dihydroxyphenyl)-4,7-dihydroxycoumarin = H2O + Coumestrol

Names: RXN-10867; rxn1064_p; rxn1064_m; rxn1064_c

Source identifiers: ModelSEED rxn31871, ModelSEED rxn31872, ModelSEED rxn31880
MetaNetX MNXR180065
